The endoribonuclease Arlr is required to maintain lipid homeostasis by downregulating lipolytic genes during aging. PMID:37803019
Organism: Drosophila melanogaster
Type: Gene Ontology causal activity model

Activities:
1. RNA endonuclease activity, enabled by Arlr [mutant phenotype: PMID 37803019]
   input: regucalcin [PMID 37803019]; Acaa [PMID 37803019]; Lsd1 [PMID 37803019]; CG5162 [PMID 37803019]
   occurs in: endoplasmic reticulum [PMID 37803019]
   part of: mRNA destabilization (part of post-transcriptional gene silencing (part of negative regulation of lipid catabolic process)) [PMID 37803019]

2. RNA endonuclease activity, enabled by EndoU [genetic interaction: PMID 37803019]
   part of: post-transcriptional gene silencing (part of negative regulation of lipid catabolic process) [PMID 37803019]

Gene products: Acaa, Arlr, CG5162, EndoU, Lsd1, regucalcin